Automatic matches of the figure's words to Homo sapiens gene names (unchecked): CCL17, IL1B, CCL18, CCL22, CXCL10, CCL2

Caption: M1 and M2 macrophage polarization. Polarized macrophages are termed proinflammatory, classically activated M1, and anti-inflammatory, alternatively activated M2. Macrophages are polarized to the M1 phenotype by LPS, IFN-γ, and GM-CSF, produce high levels of IL-12, IL-6, IL-1β, IL-23, CXCL10, and CCL2, increase levels of reactive oxygen species, and participate in the induction of Th1 and Th17 responses. M-CSF, IL-13, and IL-4 induce M2 macrophages, which upregulate scavenger and mannose receptors, the IL-1 receptor antagonist, and express high levels of IL-10, CCL17, CCL18, CCL22, and TGF-β. M2 macrophages can also be induced by GA and Laquinimod treatment. GM-CSF, granulocyte macrophage-colony stimulating factor; IFN, interferon.
Paper: Involvement of the Janus Kinase/Signal Transducer and Activator of Transcription Signaling Pathway in Multiple Sclerosis and the Animal Model of Experimental Autoimmune Encephalomyelitis. Etty N. Benveniste, et al. J Interferon Cytokine Res. 2014 Aug 1;34(8):577-588. PMC4118716, F4
Pathway figure: M1 and M2 macrophage polarization
